MNXR147138: dolichol phosphokinase

Reaction: CDP (MNXM1102191) + H(+) (MNXM1) + C80 dolichol phosphate (MNXM731232) = CTP (MNXM1103718) + C80 dolichol (MNXM737448)
Mass and charge balanced.
Compounds:
- CDP (MNXM1102191; chebi:58069), C9H12N3O11P2, charge -3, SMILES NC1=NC(=O)N([C@@H]2O[C@H](COP(=O)([O-])OP(=O)([O-])[O-])[C@@H](O)[C@H]2O)C=C1
- H(+) (MNXM1; mnx:PROTON), H, charge 1, SMILES [H+]
- C80 dolichol phosphate (MNXM731232; metacycM:CPD-17833), C80H131O4P, charge -2, SMILES CC(C)=CCC/C(C)=C/CC/C(C)=C/CC/C(C)=C\CC/C(C)=C\CC/C(C)=C\CC/C(C)=C\CC/C(C)=C\CC/C(C)=C\CC/C(C)=C\CC/C(C)=C\CC/C(C)=C\CC/C(C)=C\CC/C(C)=C\CC/C(C)=C\CCC(C)CCOP(=O)([O-])[O-]
- CTP (MNXM1103718; chebi:37563), C9H12N3O14P3, charge -4, SMILES NC1=NC(=O)N([C@@H]2O[C@H](COP(=O)([O-])OP(=O)([O-])OP(=O)([O-])[O-])[C@@H](O)[C@H]2O)C=C1
- C80 dolichol (MNXM737448; metacycM:CPD-17840), C80H132O, charge 0, SMILES CC(C)=CCC/C(C)=C/CC/C(C)=C/CC/C(C)=C\CC/C(C)=C\CC/C(C)=C\CC/C(C)=C\CC/C(C)=C\CC/C(C)=C\CC/C(C)=C\CC/C(C)=C\CC/C(C)=C\CC/C(C)=C\CC/C(C)=C\CC/C(C)=C\CCC(C)CCO
EC numbers: 2.7.1.108 (dolichol kinase)

The same reaction in each source database:
- MetaCyc DOLICHOL-KINASE-RXN: a dolichol + CTP => a dolichyl phosphate + H+ + CDP
- ModelSEED rxn19636 (dolichol phosphokinase; CTP:dolichol O-phosphotransferase; DOLICHOL-KINASE-RXN.c; dolichol kinase): CTP + DOLICHOL = H+ + CDP + DOLICHOLP
- ModelSEED rxn19637 (dolichol phosphokinase; CTP:dolichol O-phosphotransferase; DOLICHOL-KINASE-RXN.r; dolichol kinase): CTP + DOLICHOL = H+ + CDP + DOLICHOLP
- ModelSEED rxn30659 (DOLICHOL-KINASE-RXN; reac_304): CTP + Dolichol = H+ + CDP + DOLICHOLP
